Translation elongation factor 1 alpha subunit
Translation elongation factor 1 beta subunit
Translation elongation factor 1 gamma subunit

Translation elongation factor 2

Translation elongation factor 3

Translation elongation factor P; Translation initiation factor 5A

Eukaryotic peptide chain release factor subunit 1 (= eRF-1)
Eukaryotic peptide chain release factor GTP-binding subunit (=eRF-2 = eRF-3)


Variant codes:
1 Archaeal
2 Fungal
3 Other eukaryotic


Elsewhere:

Protein translation factor SUI1 (put in translation initiation)

Translation elongation factor 1 alpha-like protein
Translation elongation factor 1 gamma chain-like protein
Translation elongation factor 3 homolog YPL226w

114 kDa U5 small nuclear ribonucleoprotein component

Translation elongation factor Tu, mitochondrial (need mitochondrial, and chloroplast, subsystems)
Translation elongation factor G, mitochondrial (need mitochondrial, and chloroplast, subsystems)

Selenocysteine-specific translation elongation factor

EF-3 is limited to the fungi, or less (sampling is just Ascomycetes)

HBS1 protein is a Translation elongation factor 1 alpha subunit paralogue implicated in recovery of stalled ribosomes.

These are the curators' notes on the SEED subsystem Translation elongation factors eukaryotic and archaeal.